Annotation of key metabolic pathways involved shrimp by-product fermentation by different microorganisms, and correlation analysis between representative metabolites and flavor-related quality attributes
Metabolomic analysis of microbial effects on quality and metabolite conversion in rapidly fermented salt-free shrimp by-product sauce. Jia-wei Luo, et al. Food Chem X. 2025 Dec;32(NA). PMC12718189, F8

Annotation of key metabolic pathways involved shrimp by-product fermentation by different microorganisms, and correlation analysis between representative metabolites and flavor-related quality attributes. A: Annotated key metabolic pathways involved shrimp by-product fermentation by different microbial strains. B: Correlation analysis between representative metabolites and quality indicators of shrimp by-product sauce. Red lines indicate positive correlations between microbial communities and quality attributes, while blue lines indicate negative correlations. (For interpretation of the references to colour in this figure legend, the reader is referred to the web version of this article.)
